Cytochrome b (gene cytb, UniProt Q6E7R9, BMDBP01507)

Organism: Bos taurus
Type: enzyme
General function: Energy production and conversion

Associated metabolites:
Heme